A drug

Properties
* Formula: C15H18O3
* Exact mass: 246.1256
* Mol weight: 246.30
* Source: Artemisia manogyna Waldst et kit, Artemisia kurramensis Quazilbash

Efficacy
* Anthelmintic

The drug described above: Santonin (JP19)
KEGG drug D00154

Classification
* Classification of Japanese OTC drugs > Agents for digestive organs > 19 Antiparasitics
* Risk category of Japanese OTC drugs > Second-class OTC drugs > Inorganic and organic chemicals > Santonin
* Drugs listed in the Japanese Pharmacopoeia > Chemicals

Comment
* Sesquiterpene lactones: Eudesmanolide
* Same as: C02206

Cross-references
* CAS: 481-06-1
* PubChem: 7847222
* ChEBI: 16363
* LigandBox: D00154
* J-GLOBAL: J6.172G
